# AKAP13
Type: protein
Organism: Homo sapiens
Identifier: Q12802
Protein name: A-kinase anchor protein 13

Curated causal relations that act on it:
GNA12 (Guanine nucleotide-binding protein subunit alpha-12) up-regulates the activity of AKAP13 by binding.
  Evidence (PMID 11546812; Homo sapiens, HEK-293 cell): These data suggest that G12 is an upstream activator of AKAP-Lbc in the Rho signaling pathway.

PRKACA (cAMP-dependent protein kinase catalytic subunit alpha) up-regulates AKAP13 by phosphorylation at Ser2733 (SVSPKRNsISRTHKD).
  Evidence (PMID 15383279; Homo sapiens): Using a combination of biochemical, enzymatic, and immunofluorescence techniques, we show that the anchoring protein contributes to pkd activation in two ways: it recruits an upstream kinase pkceta and coordinates pka phosphorylation events that release activated protein kinase d. Thus, akap-lbc synchronizes pka and pkc activities in a manner that leads to the activation of a third kinase.

PRKACA (cAMP-dependent protein kinase catalytic subunit alpha) down-regulates AKAP13 by phosphorylation at Ser1565 (LSPFRRHsWGPGKNA).
  Evidence (PMID 15229649; Homo sapiens): Elevation of the cellular concentration of camp activates the pka holoenzyme anchored to akap-lbc, which phosphorylates the anchoring protein on the serine 1565. This phosphorylation event induces the recruitment of 14-3-3, which inhibits the rho-gef activity of akap-lbc.